KL: pathway-derived functional interactions
Reactome functional interaction network. Organism: Homo sapiens.

- KL acts on [activation, catalysis] HRAS, KRAS, NRAS.
- KL acts on [catalysis, same complex, shared input] RPS27A, UBA52, UBB, UBC.
- KL is acted on by [activation] IL1RAP, IL1RL1, IL33, IRAK1, IRAK4, MYD88, TRAF6.
- KL is acted on by [catalysis] MAPK1, MAPK3.
- KL is functionally linked, without direction, to [same complex, shared input] CBL, FGFR1, FLRT1, FLRT2, FLRT3, FRS2, FRS3, GAB1, GRB2, PIK3CA, PIK3R1, PLCG1, PTPN11, SHC1, SOS1.
- KL is functionally linked, without direction, to [same complex] FGF23, PIK3CB, PIK3R2.